enabled by TYC1 Scer
Organism: Saccharomyces cerevisiae S288C
Type: Gene Ontology causal activity model

Other statements:
- TYC1 (located in peroxisome) [PMID 36164978]

Gene products: TYC1